coniferin metabolism

Organisms with evidence: Arabidopsis thaliana, Cicer arietinum, Picea abies, Pinus banksiana, Pinus contorta, Pinus strobus
Source: PlantCyc 17.0

Steps:
1. UDP-α-D-glucose + coniferyl alcohol => H+ + coniferin + UDP (EC 2.4.1.111; 2.4.1.111-RXN)
   enzyme: coniferyl alcohol glucosyltransferase [Nicotiana tabacum], encoded by TOGT1; evidence: PMID 9824316. Note: Togt1 (tobacco glucosyltransferase 1) is a member of group D of the glycosyltransferase. Members of this group have been shown to act on a wide variety of substrates. Based on in vitro assays, the Togt1 protein can act upon a number of phenylpropanoids and it has a low level of activity against some benzoic compounds, such as salicylate. One of the highest levels of Togt1 activity is observed with scopoletin, a compound with antimicrobial properties. Scopoletin levels increase in tomato during a hypersensitive response (HR) reaction to TMV (tobacco mosaic virus), however, in planta its glycoside, scopolin accumulates. Given the potential role of this enzyme in defense and the hypersensitive response, it is not surprising the Togt1 is induced by a fungal elicitor, the defense hormone salicylic acid, and during TMV-stimulated HR. Moreover, over-expression of Togt1 in tobacco leads to increased scopolin-glucosyltransferase activity and an accelerated cell death in a hypersensitive response to TMV. For the compounds tested using a GST:TOGT1 fusion expressed in E.coli, the relative activities of TOGT1 using various substrates are roughly: scopoletin (100%), esculetin (110%), umbelliferone (40%), benzoate, salicylate, and 3-hydroxybenzoate (less than 10% each), 4-hydroxybenzoate (58%), trans-cinnamate (45%), 4-coumarate (60%), trans-caffeate (60%), ferulate (20%), 2-coumarate (58%), coniferyl alcohol (25%), and trans-5-O-caffeoyl-D-quinate (barely detectable).
   enzyme: coniferyl-alcohol glucosyltransferase [Lotus japonicus], encoded by LjContig00222g0010297, Lj4g0011175, Lj4g0025345, Lj1g0007161, Lj3g0000963, Lj4g0004361, Lj4g0020319, Lj4g0023686, Lj6g0025855, Lj6g0022690, Lj4g0000540, Lj1g0021979
   enzyme: Glyma.02G105300 [Glycine max], encoded by Glyma.02G105300
   enzyme: UDPG:coniferyl alcohol glucosyltransferase [Arabidopsis thaliana], encoded by AT5G26310, AT5G66690
   enzyme: UDP-glycosyltransferase//coniferyl-alcohol glucosyltransferase [Arabidopsis thaliana], encoded by AT5G26310
   enzyme: Glyma.02G104800 [Glycine max], encoded by Glyma.02G104800
   enzyme: Glyma.02G105100 [Glycine max], encoded by Glyma.02G105100
   enzyme: Glyma.17G019400 [Glycine max], encoded by Glyma.17G019400
   enzyme: Glyma.17G019600 [Glycine max], encoded by Glyma.17G019600
   enzyme: Glyma.02G104900 [Glycine max], encoded by Glyma.02G104900
   enzyme: UDPG:coniferyl alcohol glucosyltransferase [Pinus strobus], gene not recorded
   enzyme: Glyma.17G019500 [Glycine max], encoded by Glyma.17G019500
   enzyme: Glyma.16G033700 [Glycine max], encoded by Glyma.16G033700
   enzyme: Glyma.07G254900 [Glycine max], encoded by Glyma.07G254900
   enzyme: Glyma.02G104700 [Glycine max], encoded by Glyma.02G104700
   enzyme: coniferyl-alcohol glucosyltransferase [Arabidopsis thaliana], encoded by AT5G66690
   enzyme: UDPG:coniferyl alcohol glucosyltransferase [Picea abies], gene not recorded; inhibited by UDP (noncompetitive), coniferin (noncompetitive)
   enzyme: Glyma.07G254800 [Glycine max], encoded by Glyma.07G254800
   follows step 2
2. H2O + coniferin => coniferyl alcohol + D-glucopyranose (EC 3.2.1.126; CONIFERIN-BETA-GLUCOSIDASE-RXN)
   enzyme: beta-glucosidase [Arabidopsis thaliana], encoded by AT1G61810
   enzyme: coniferin β-glucosidase [Picea abies], gene not recorded
   enzyme: coniferin β-glucosidase [Pinus contorta], encoded by AF072736; inhibited by D-glucono-1,5-lactone
   enzyme: coniferin β-glucosidase [Cicer arietinum], gene not recorded
   enzyme: coniferin β-glucosidase [Pinus banksiana], gene not recorded

Genes (28): TOGT1, LjContig00222g0010297, Glyma.02G105300, AT5G26310, Lj4g0011175, Lj4g0025345, Lj1g0007161, Lj3g0000963, Glyma.02G104800, Glyma.02G105100, Lj4g0004361, Lj4g0020319, Glyma.17G019400, Glyma.17G019600, Glyma.02G104900, Lj4g0023686, Lj6g0025855, Glyma.17G019500, Glyma.16G033700, Lj6g0022690, Glyma.07G254900, Glyma.02G104700, AT5G66690, Lj4g0000540, Glyma.07G254800, Lj1g0021979, AT1G61810, AF072736

Identifier: PWY-116
Pathway class: Phenylpropanoid Derivative Degradation; Lignin Biosynthesis
Linked pathways: coniferyl alcohol -> monolignol biosynthesis
Expected taxonomic range: Spermatophyta
References: PMID 11042211, 10973093, 5593877, 4731963, 11430981, 15907484, 11960740, 14503002, 10430877, 14709025, 15986215, 7765617, 7724669, 10412914, 27355, 10853, 6210530, 15144378

Summary:
General background: Glucosyltransferases as one subclass of glycosyltransferases are involved in the glucosylation of a broad variety of secondary plant metabolites, amongst them monolignols involved in the metabolic sequence of lignin biosynthesis. Modifying enzymes such as the multigene family of glucosyltransferases contribute to the plasticity of metabolism where corresponding products are either involved in a particular biosynthetic route or may act as gateways into different metabolic pathways [PMID 11042211] [PMID 10973093]. The presence and significance to lignification of glucosylated cinnamyl alcohols in the cambium of woody plants were emphasized several decades ago by Freudenberg [PMID 5593877]. Although glucosyltransferases in general may cover a broad substrate spectrum it has been demonstrated that certain glucosyltransferases exhibit a rather strict specificity towards their substrates [PMID 4731963] [PMID 11430981] [PMID 15907484]. Extensive research has revised the view about how the metabolic sequence for lignin formation proceeds in plants. It appears that the interconversion of lignin precursors may occur at varied points along the lignification pathway, along a preferred metabolic route, but most probably not at the phenylpropanoid acid stage [PMID 11960740] [PMID 14503002]. Furthermore, the ratio of guaiacyl to syringyl units can be modified at the level of CoA esters, cinnamyl aldehydes [PMID 10430877], cinnamyl alcohols [PMID 14709025] and monolignol glucosides. However, it is still a matter of debate whether and to what extent monomeric alcohol and aldehyde glucosides are involved in the in vivo lignin biosynthesis [PMID 11430981] [PMID 15986215] and more research is needed to address this issue. The CAGT activity obtained from seasonal harvests of cambium and developing xylem appeared synchronously with resumption of cambial cell-division activity and is, as its product coniferin, completely undetectable in dormant tissues. This link between cambial and enzymatic activity still remains to be demonstrated for the enzymatic counterpart of this pathway, the coniferin specific β-glucosidase [PMID 7765617] [PMID 7724669] [PMID 10412914] which liberates the aglycones and makes them available for the final assembly of lignin. The turnover of coniferin in pine seedlings has been measured with a half life in the order of 60 to 120 hr, but a quantitative correlation between coniferin turnover and lignification could not be established [PMID 27355]. Coniferin accumulation appears to be under hormonal control. The metabolization of exogenous coniferin in dependence on hormone supplements has been demonstrated in cell cultures of Pinus strobus cambium. A combination of auxin-cytokinin in the media quickly abolished exogenous applied coniferin whereas the control experiment (auxin and cytokinin alone) had no such effect. It was discussed that a defined ratio of auxin to cytokinin promotes coniferin hydrolysis as demonstrated in various plant tissues and that the varying ratio of this plant hormones throughout the cambial region may be the regulative principle for the observed spatial and temporal phenomenon of accumulation or disappearance of coniferin. Proof for the significance of exogenous and endogenous signals on the biosynthesis of phenylpropanoids and their derivatives is also the recently published accumulation of coniferin and syringin upon light induction in roots of Arabidopsis thaliana [PMID 15144378]. The reported coniferin accumulation is the result of a high-irradiance response (HIR) demonstrating the involvement of primary photoreceptors such as phytochrome and cryptochrome. About the pathway: The most prominent monolignol glucoside accumulating in a variety of plants is the 4-O-β-D-glucopyranoside of trans-coniferyl alcohol, i.e. coniferin. The enzyme catalyzing the formation of coniferin has been purified from different plant sources [PMID 10853] and appears to be most active in developing xylem of gymnosperms [PMID 6210530] [PMID 11430981]. The UDPG:coniferyl alcohol glucosyltransferase (CAGT) also glucosylates sinapyl alcohol with high efficiency in pine cambium and cell cultures of Forsythia and Rosa spec. [PMID 10853]. In addition, coniferyl and sinapyl aldehydes have been converted with comparable catalytic efficiency [PMID 6210530] [PMID 11430981] [PMID 10853] (monolignol glucosides biosynthesis). The coniferin specific β-glucosidase (and isomers thereof) was isolated from the differentiating xylem of pines and characterized with regard to biochemical and molecular features [PMID 7765617] [PMID 7724669] [PMID 10412914]. The β-glucosidase specifically acts on coniferin and syringin and has been shown to be exclusively localized to the differentiating xylem [PMID 7724669] supporting a potential role of the enzyme in the lignification process. The in vitro finding that coniferylaldehyde glucoside can be enzymatically derive from coniferin and that the aldehyde glucoside can be deglucosylated to yield coniferylaldehyde suggest an alternative pathway for coniferin to enter the monolignol biosynthetic route [PMID 15986215].
